EC 6.3.2.55: 2-[(L-alanin-3-ylcarbamoyl)methyl]-3-(2-aminoethylcarbamoyl)-2-hydroxypropanoate synthase

Class: Ligases (EC 6.-.-.-) > Forming carbon-nitrogen bonds (EC 6.3.-.-) > Acid--amino-acid ligases (peptide synthases) (EC 6.3.2.-)
Reaction catalysed:
- 2-[(2-aminoethylcarbamoyl)methyl]-2-hydroxybutanedioate + (S)-2,3-diaminopropanoate + ATP = 2-[(L-alanin-3-ylcarbamoyl)methyl]-3-(2-aminoethylcarbamoyl)-2-hydroxypropanoate + AMP + diphosphate
Rhea reactions: 2-[(2-aminoethylcarbamoyl)methyl]-2-hydroxybutanedioate + (S)-2,3-diaminopropanoate + ATP = 2-[(L-alanin-3-ylcarbamoyl)methyl]-3-(2-aminoethylcarbamoyl)-2-hydroxypropanoate + AMP + diphosphate (RHEA:59128)
Comments:
- Requires Mg(2+).
- The enzyme, characterized from the bacterium Staphylococcus aureus, is involved in the biosynthesis of the siderophore staphyloferrin B.
- It belongs to a class of siderophore synthases known as type C nonribosomal peptide synthase-independent synthases (NIS).
- Type B NIS enzymes recognize esterified or amidated derivatives of carboxylic acids.
- The enzyme likely forms a 2-[(2-aminoethylcarbamoyl)methyl]-2-hydroxybutanedioate adenylate intermediate prior to ligation.
Pathways recorded on its proteins:
- Siderophore biosynthesis (1)

Swiss-Prot proteins (1 in 1 organisms):
- Staphylococcus aureus (strain NCTC 8325 / PS 47): sbnF (Q2G1M8)
